Intracellular oxygen transport

Organism: Homo sapiens
Source: Reactome R-HSA-8981607; GO: oxygen transport (GO:0015671)

Part of: Transport of small molecules

Globins are heme-containing proteins that reversibly bind molecular oxygen. Humans contain at least 5 types of globins: hemoglobins, myoglobin, cytoglobin, neuroglobin, and androglobin (reviewed in Burmester et al. 2014). Myoglobin, neuroglobin, and cytoglobin are cytosolic globins with similar affinities for oxygen (reviewed in Hankeln et al. 2005). Androglobin is a more distantly related globin of uncertain function that is expressed in testes (Hoogewijs et al. 2012). Myoglobin is predominantly expressed in muscle tissue (reviewed in Helbo et al. 2013), neuroglobin is expressed in neurons, and cytoglobin is expressed in connective tissue fibroblasts and smooth muscle cells (reviewed in Pesce et al. 2002, Hankeln et al. 2004, Ascenzi et al. 2016). Whereas myoglobin contains pentacoordinated heme iron, neuroglobin and cytoglobin contain hexacoordinated heme iron: the iron atom is bound by 4 nitrogen atoms of heme and 2 histidine residues of the globin. Binding by one of the histidines is reversible, which allows the iron atom to bind various ligands such as molecular oxygen, carbon monoxide, and nitric oxide (reviewed in Kakar et al. 2010). Neuroglobin may function in oxygen homeostasis, however the importance of its oxygen-binding activity is unclear (reviewed in Pesce et al. 2002, Hankeln et al. 2005). Cytoglobin may function in nitric oxide metabolism (Thuy et al. 2016, Liu et al. 2017). Globins can also regulate oxygen homeostasis via reactions with nitric oxide (NO), a vasodilator. Oxygenated globins scavenge NO by oxidation while deoxygenated globins can act as a nitrite reductase to produce NO (reviewed in Hendgen-Cotta et al. 2014, Tejero and Gladwin 2014).
Evidence (PubMed): 23388387, 27825818, 20933319, 22115833, 24811692, 12475928, 24859377, 28393874, 15804831, 15598495, 24477516, 27146058

Steps (the source gives no order; links and order are inferred where one step's product is used by another):

Reaction 1: Neuroglobin:oxygen dissociates
When the concentration of oxygen is low, neuroglobin:oxygen dissociates to yield free oxygen (Burmester et al. 2000, Dewilde et al. 2001, Trent et al. 2001).
Inputs: NGB:ferroheme b:O2
Outputs: NGB:ferroheme b + O2
Takes place in: cytosol
Where:
  NGB:ferroheme b:O2 = complex of NGB:ferroheme b, O2
  NGB:ferroheme b = complex of ferroheme, NGB
  ferroheme = ferroheme b(2-)
Evidence (PubMed): 11029004, 11429401, 11473128
Leads to: step 2

Reaction 2: Neuroglobin binds oxygen
Neuroglobin binds molecular oxygen (O2) in neurons of the central nervous system and peripheral nervous system (Burmester et al. 2000, Dewilde et al. 2001, Trent et al. 2001, Orlowski and Nowak 2008, Bocahut et al. 2009, Watanabe et al. 2012, Hundahl et al. 2013). An elongated cavity in the protein may facilitate the diffusion of oxygen to the heme (Pesce et al. 2003).
Inputs: NGB:ferroheme b + O2
Outputs: NGB:ferroheme b:O2
Takes place in: cytosol
Evidence (PubMed): 19919085, 11029004, 18718500, 23160832, 11429401, 22787149, 11473128, 12962627
Leads to: step 1

Reaction 3: CYGB binds O2
Vertebrates possess multiple respiratory globins that differ in structure, function, and tissue distribution. Three different globins have been described so far: hemoglobin facilitates oxygen transport in blood, myoglobin mediates oxygen transport and storage in the muscle and neuroglobin has a yet unidentified function in nerve cells. A fourth globin has been identified in mouse, human and zebrafish. It is ubiquitously expressed in human tissue and therefore called cytoglobin (CYGB) (Burmester et al. 2002, Trent & Hargrove 2002). Unlike the specific expression patterns of Hb and Mb, CYGB is found in vascular smooth muscle, fibroblasts and cardiomyocytes. CYGB functions as a homodimer (Hamdane et al. 2003) and is localised to the cytosol of these cells where its O2 loading and unloading ability within a narrow O2 tension range makes it an ideal protein for O2 storage, especially during hypoxia (Fago et al. 2004).
Inputs: 2 O2 + CYGB(Fe2+) dimer
Outputs: CYGB dimer:O2
Takes place in: cytosol
Where:
  CYGB(Fe2+) dimer = complex of 2 CYGB:ferroheme
  CYGB:ferroheme = complex of ferroheme, CYGB
  CYGB dimer:O2 = complex of 2 O2, CYGB(Fe2+) dimer
Evidence (PubMed): 14530264, 11893755, 11919282, 15299006
Leads to: step 4
Leads on, in another pathway, to: CYGB dioxygenates NO (in eNOS activation)

Reaction 4: CYGB:O2 dissociates
At low oxygen concentrations cytoglobin:oxygen dissociates to yield free oxygen (O2) (Burmester et al. 2002, Trent and Hargrove 2002, Hamdane et al. 2003, Fago et al. 2004). The affinity of cytoglobin for oxygen is similar to the affinity of myoglobin for oxygen therefore cytoglobin is postulated to act similarly to myoglobin in transporting oxygen from regions of high concentration to regions of low concentration.
Inputs: CYGB dimer:O2
Outputs: 2 O2 + CYGB(Fe2+) dimer
Takes place in: cytosol
Evidence (PubMed): 14530264, 11893755, 11919282, 15299006
Leads to: step 3

Reaction 5: Myoglobin binds oxygen
Myoglobin binds molecular oxygen (O2) in the cells of muscle tissue (Rossi-Fanelli and Antonini 1958, Boulton and Huntsman 1972, Wang et al. 2004). The dissociation constant of Myoglobin-oxygen is about 1 micromole per liter. The myoglobin:oxygen complex stores oxygen and also transports oxygen from the sarcolemma to the mitochondria. Myoglobin binds other small molecules such as nitric oxide and carbon monoxide. The ligands of myoglobin appear to migrate from the surface of the protein through pores (pockets) in the protein structure to reach the embedded heme group (reviewed in Tomita et al. 2010).
Inputs: MB:ferroheme b + O2
Outputs: MB:ferroheme b:O2
Takes place in: cytosol
Where:
  MB:ferroheme b = complex of ferroheme, MB
  MB:ferroheme b:O2 = complex of MB:ferroheme b, O2
Evidence (PubMed): 5032105, 13584010, 15601759, 20675544
Leads to: step 6

Reaction 6: Myoglobin:oxygen dissociates
When the concentration of oxygen is low myoglobin:oxygen dissociates to yield free oxygen (Rossi-Fanelli and Antonini 1958, Boulton and Huntsman 1972, Wang et al. 2004). The dissociation constant is about 1 micromole per liter. Myoglobin:oxygen may also transfer oxygen directly to cytochrome oxidase of mitochondria (inferred from rat homologs in Yamada et al. 2013).
Inputs: MB:ferroheme b:O2
Outputs: MB:ferroheme b + O2
Takes place in: cytosol
Evidence (PubMed): 5032105, 23195625, 13584010, 15601759
Leads to: step 5

Genes (3): CYGB, MB, NGB